Compound: Ginkgolide M
KEGG compound C16816

## Properties
* Formula: C20H24O10
* Exact mass: 424.1369
* Mol weight: 424.3986

## Classification
* Lipids > PR  Prenol lipids > PR01 Isoprenoids > PR0104 C20 isoprenoids (diterpenes) > PR010454 Ginkgolides and Bilobalides
* Phytochemical compounds > Terpenoids > Diterpenoids (C20) > Ginkgolides

## Cross-references
* CAS: 15291-78-8
* PubChem: 96023340
* ChEBI: 80750
* KNApSAcK: C00041545
* NIKKAJI: J39.137I
